Metabolites and enzymes (protein or transcript level) assigned to the citrate cycle (TCA cycle)
A Multi-Omics Analysis Pipeline for the Metabolic Pathway Reconstruction in the Orphan Species Quercus ilex. Cristina López-Hidalgo, et al. Front Plant Sci. 2018;9:935. PMC6050436, F4

Metabolites and enzymes (protein or transcript level) assigned to the citrate cycle (TCA cycle). Omics data are highlighted in red (metabolites), blue (proteins), yellow (transcripts), and green (both proteins and transcript). The enzymes (proteins and transcripts) are named by their EC number. EC numbers and respective detected TCA cycle enzymes: 2.3.3.1 (Citrate synthase), 4.2.1.3 (Aconitate hydratase), 1.1.1.42 [Isocitrate dehydrogenase (NADP+)], 1.2.4.2 (alpha-ketoglutarate dehydrogenase), 6.2.1.4 (Succinyl coenzyme A synthetase), 1.3.5.1 (Succinate dehydrogenase), 4.2.1.2 (Fumarate hydratase), 1.1.1.37 (Malate dehydrogenase). There are two full reactions (metabolite, protein and transcript level) This figure was adapted from KEGG reference pathway.
